Enzyme: PRKCQ (protein kinase C theta)
Species: Homo sapiens
Database: iPTMnet

Substrates (phosphorylation sites) (21):
- EP300 (EP300 lysine acetyltransferase): S384 (neXtProt); PMID 18250452
- WIPF1 (WAS/WASL interacting protein family member 1): S488 (HPRD); PMID 12504004
- RASGRP3 (RAS guanyl releasing protein 3): T133 (SIGNOR); PMID 15545601
- CHUK (component of inhibitor of nuclear factor kappa B kinase complex): S176 (HPRD); S180 (HPRD); PMID 17363905
- BAD (BCL2 associated agonist of cell death): S75 (neXtProt); S99 (neXtProt); PMID 11342610
- CARD11 (caspase recruitment domain family member 11): S559 (neXtProt); S644 (neXtProt); S652 (neXtProt); S644 (SIGNOR); PMID 16356855, 21157432
- NOS3 (nitric oxide synthase 3): T495 (SIGNOR); PMID 24379783
- IRS1 (insulin receptor substrate 1): S1101 (HPRD); S1101 (neXtProt); PMID 15364919
- ICAM3 (intercellular adhesion molecule 3): S518 (HPRD); S518 (SIGNOR); PMID 9268366
- PRKCQ (protein kinase C theta): T219 (HPRD); T219 (neXtProt); T219 (SIGNOR); T219 (UniProt); PMID 16252004
- PDPK1 (3-phosphoinositide dependent protein kinase 1): S501 (neXtProt); S529 (neXtProt); PMID 19047061
- STK39 (serine/threonine kinase 39): S309 (HPRD); S323 (HPRD); S309 (neXtProt); PMID 10980603, 14988727
- MSN (moesin): T558 (HPRD); T558 (SIGNOR); PMID 9516463, 9856983
- IKBKB (inhibitor of nuclear factor kappa B kinase subunit beta): S177 (HPRD); S181 (HPRD); PMID 17363905
- CBLB (Cbl proto-oncogene B): S282 (neXtProt); PMID 19549985
- TBK1 (TANK binding kinase 1): S716 (SIGNOR); PMID 31792381
- GRM5 (glutamate metabotropic receptor 5): S840 (HPRD); PMID 15894802
- CCDC88A (coiled-coil and HOOK domain protein 88A): S1689 (neXtProt); PMID 23509302
- RAPGEF2 (Rap guanine nucleotide exchange factor 2): S960 (neXtProt); S960 (SIGNOR); PMID 18796635
- FOSL1 (FOS like 1, AP-1 transcription factor subunit): T217 (SIGNOR); T227 (SIGNOR); PMID 27816489
- HABP4 (hyaluronan binding protein 4): T354 (HPRD); T375 (HPRD); T354 (SIGNOR); T375 (SIGNOR); PMID 14699138
